MNXR134077: glucuronosyltransferase

Reaction: UDP (MNXM1102128) + Gemfibrozil glucuronide (MNXM167794) = UDP-alpha-D-glucuronate (MNXM1104890) + gemfibrozil (MNXM18033)
Mass and charge balanced.
EC numbers: 2.4.1.17 (glucuronosyltransferase)

The same reaction in each source database:
- SABIO-RK 9873: UDPglucuronate + Gemfibrozil = UDP + Gemfibrozil glucuronide
